# Z-Z:*-C1a:N1y-N1y
KEGG reaction class RC01144 (atom-type changes at the reaction centre, the different atoms and the matched atoms)

Substrate-product pairs
- Methyl-Co(III) corrinoid protein / Co(I) corrinoid protein
- Cob(I)alamin / Methylcobalamin
- Cob(II)alamin / Methylcobalamin
- [Methionine synthase]-cob(II)alamin / [Methionine synthase]-methylcob(III)alamin

Reactions
- Trimethylamine + Co(I) corrinoid protein <=> Dimethylamine + Methyl-Co(III) corrinoid protein (R10016)
- Methanethiol + Co(I) corrinoid protein <=> Hydrogen sulfide + Methyl-Co(III) corrinoid protein (R10001)
- Coenzyme M + Methyl-Co(III) corrinoid protein <=> 2-(Methylthio)ethanesulfonate + Co(I) corrinoid protein (R10000)
- Vanillate + Cob(I)alamin <=> 3,4-Dihydroxybenzoate + Methylcobalamin (R07668)
- Methyl-Co(III) corrinoid protein + Tetrahydrosarcinapterin <=> Co(I) corrinoid protein + 5-Methyl-H4SPT (R10385)
- N-Acetyldemethylphosphinothricin tripeptide + Methylcobalamin + S-Adenosyl-L-methionine + H+ + e- <=> N-Acetylbialaphos + Cob(II)alamin + 5'-Deoxyadenosine + L-Methionine (R08875)
- N-Acetyldemethylphosphinothricin + Methylcobalamin + S-Adenosyl-L-methionine + H+ + e- <=> N-Acetylphosphinothricin + Cob(II)alamin + 5'-Deoxyadenosine + L-Methionine (R08873)
- 5-Methyltetrahydrofolate + Co(I) corrinoid protein + H+ <=> Methyl-Co(III) corrinoid protein + Tetrahydrofolate (R02289)
- S-Adenosyl-L-methionine + Cob(I)alamin <=> S-Adenosyl-L-homocysteine + Methylcobalamin (R13182)
- Acetyl-CoA + Co(I) corrinoid protein + H+ <=> CO + Methyl-Co(III) corrinoid protein + CoA (R08433)
- Tetramethylammonium + Co(I) corrinoid protein <=> Trimethylamine + Methyl-Co(III) corrinoid protein (R10017)
- Dimethylamine + Co(I) corrinoid protein <=> Methylamine + Methyl-Co(III) corrinoid protein (R10015)
- Betaine + Co(I) corrinoid protein <=> N,N-Dimethylglycine + Methyl-Co(III) corrinoid protein (R12787)
- Methanol + Co(I) corrinoid protein <=> Methyl-Co(III) corrinoid protein + H2O (R04384)
- 2 S-Adenosyl-L-methionine + 2 [Methionine synthase]-cob(II)alamin + NADPH + H+ <=> 2 [Methionine synthase]-methylcob(III)alamin + 2 S-Adenosyl-L-homocysteine + NADP+ (R05182)
- Methyl-Co(III) corrinoid protein + CoA + CO2 + Reduced ferredoxin <=> Acetyl-CoA + Co(I) corrinoid protein + H2O + Oxidized ferredoxin (R09317)
- 2-Hydroxyethylphosphonate + Methylcobalamin + S-Adenosyl-L-methionine + H+ + e- <=> (S)-2-Hydroxypropylphosphonate + Cob(II)alamin + 5'-Deoxyadenosine + L-Methionine (R08862)
- Methylamine + Co(I) corrinoid protein <=> Ammonia + Methyl-Co(III) corrinoid protein (R10014)

Orthologs
- methanol---5-hydroxybenzimidazolylcobamide Co-methyltransferase [EC:2.1.1.90] (K04480)
- P-methyltransferase [EC:2.1.1.326] (K12914)
- [methyl-Co(III) methanol/glycine betaine-specific corrinoid protein]:coenzyme M methyltransferase [EC:2.1.1.246 2.1.1.377] (K14080)
- [methyl-Co(III) methylamine-specific corrinoid protein]:coenzyme M methyltransferase [EC:2.1.1.247] (K14082)
- trimethylamine---corrinoid protein Co-methyltransferase [EC:2.1.1.250] (K14083)
- acetyl-CoA synthase [EC:2.3.1.169] (K14138)
- 5-methyltetrahydrofolate corrinoid/iron sulfur protein methyltransferase [EC:2.1.1.258] (K15023)
- methylamine---corrinoid protein Co-methyltransferase [EC:2.1.1.248] (K16176)
- dimethylamine---corrinoid protein Co-methyltransferase [EC:2.1.1.249] (K16178)
- glycine betaine---corrinoid protein Co-methyltransferase [EC:2.1.1.376] (K25220)
- [methyl-Co(III) glycine betaine-specific corrinoid protein]---tetrahydrofolate methyltransferase [EC:2.1.1.378] (K25221)
- [methyl-Co(III) methoxylated-aromatic-compound-specific corrinoid protein]---tetrahydrofolate methyltransferase [EC:2.1.1.385] (K25915)
- methoxylated aromatic compound---corrinoid protein Co-methyltransferase [EC:2.1.1.382] (K25916)
- [methyl-Co(III) quaternary-amine-specific corrinoid protein]---tetrahydrofolate methyltransferase [EC:2.1.1.389] (K26930)
